Regulon: Fur regulon
Species: Magnetospirillum magnetotacticum MS-1
Database: RegPrecise 3
Biological process: Iron homeostasis
Effector: Iron ion, (Fe2+)
Regulator family: FUR
Regulator locus tag: Magn03007092
Regulog: Fur - Rhodospirillales
Regulator type: Transcription factor
Regulation mode: repressor (activator)
Size: 14 genes in 11 operons
Method: comparative genomics reconstruction; positions are relative to the first gene's start codon

Regulated operons:
Operon Magn03009368
  Site: TGTGATAATCATACGCAAT at -165 (score 4.3)
  Magn03009368: Methyl-accepting chemotaxis protein
Operon mtr1
  Site: AATTCGAGTCATTAGCAAA at -64 (score 4.7)
  mtr1 (Magn03007972): High-affinity Fe2+/Pb2+ permease
Operon mtr2
  Site: AATGCAATTCGCTCGCATT at -78 (score 5.2)
  mtr2 (Magn03010317): High-affinity Fe2+/Pb2+ permease
Operon COG3470
  Site: ATTGCGAGTCACTTGCATT at -47 (score 5.6)
  COG3470 (Magn03009213): Uncharacterized protein probably involved in high-affinity Fe2+ transport
Operon mcp3
  Site: TTTGCTATTGACTCGCAAT at -91 (score 5.1)
  mcp3 (Magn03010302): Methyl-accepting chemotaxis protein
Operon bfd
  Site: GTTGCGACTGATTATCATA at -50 (score 4.8)
  bfd (Magn03008031): Bacterioferritin-associated ferredoxin
Operon phnP
  Site: AATGCGAGCGAATTGCATT at -121 (score 5.2)
  phnP (Magn03010318): Hemerythrin
Operon Magn03011341-Magn03011342
  Site: TTTGCGATCAATTCGCATT at -128 (score 5.1)
  Magn03011341: Fe-S oxidoreductase
  Magn03011342: Predicted Fe-S oxidoreductases
Operon Magn03009367-Magn03009366-Magn03009365
  Site: ATTGCGTATGATTATCACA at -134 (score 4.3)
  Magn03009367: Hypothetical protein
  Magn03009366: ATPase components of ABC transporters with duplicated ATPase domains
  Magn03009365: Serine/threonine protein kinase
Operon SSF49503
  Site: TATGAGAATGATAAACGTT at -39 (score 3.8)
  SSF49503 (Magn03009212): Cupredoxin
Operon Magn03007091
  Site: ATTGACAATGAGTGGCAAT at -72 (score 4.5)
  Magn03007091: Hypothetical protein
